Caption: Phytochromes (phys), cryptochromes (CRYs), and HY5 integrate light and retrograde signals from the chloroplast to tune nuclear genome responses to a changing environment. (A) MEcPP tuning of phyB-modulated growth responses. Chloroplast stress-induced MEcPP accumulation increases the abundance of phyB-Pr protein. Red light-activated phyB-Pfr translocates to the nucleus to inhibit PIF activity, and target hormonal pathways to halt hypocotyl elongation. In addition to inhibiting PIF activity, phyB promotes HY5 accumulation. In a feedback loop, HY5 and PIFs antagonistically regulate the transcriptional accumulation of DXS and DXR, two of the rate-limiting steps in the MEP pathway from which MEcPP derives. (B) High light- (HL) induced stress responses are dependent on photoreceptor and HY5 activity. HL stress induces damage to the photosynthetic apparatus, triggering the release of retrograde signalling molecules including H2O2 and oxylipins, which target the phy-, CRY-, and HY5-dependent activation of PhANG expression and photoprotective responses including chlorophyll and carotenoid biosynthesis. (C) A GUN1-dependent pathway inhibits PhANG accumulation to halt photomorphogenesis in response to chloroplast stress. GUN1 antagonistically inhibits phy-mediated photomorphogenesis through a GUN1:GLK1 complex that down-regulates BBX16-mediated PhANG expression. CRY1 and HY5 also co-target GUN1-dependent PhANG accumulation in a converging pathway, contributing to the responsiveness of PhANGs to chloroplast stress.
Paper: Plant photoreceptors and their signalling components in chloroplastic anterograde and retrograde communication. Jonathan H C Griffin, et al. J Exp Bot. 2022 Nov 19;73(21):7126-7138. PMC9675593, F1
Pathway figure: Plant photoreceptors and their signalling components in chloroplastic anterograde and retrograde communication
